Organism: Bacillus subtilis 168
Source: DBTBS 4.1

Genes
Genes Synonyms Direction Genome position Function COG ID
yflM
+ 836071..837081

 
yflK
+ 838077..838742 COG2258S

Operon evidence: Northern blotting; downstream genes are on the opposite strand
Reference: BSORF
Comments: Note that the gene yflL is located between yflM and yflK, but on the opposite strand.

Promoters

No Data

Terminator

Terminator sequence Absolute position Position from stop codon Free energy [kcal/mol] Downstream of
AAAAAGCCGCGCATATCAACGTGCGCGGCTTTGCCATATTTAAG
     >>>>>>>>>      <<<<<<<<<
838749..838772
7..30
-19.8
yflK

Regulated operon: yflMK
